triethanolamine
Homo sapiens, Comparative Toxicogenomics Database, MeSH C009546

Triethanolamine results in increased expression of mRNA:
- CXCL8 (PMID 29594315)

Interactions in context:
- [triethanolamine co-treated with Ionomycin co-treated with Tetradecanoylphorbol Acetate] results in decreased expression of IFNG mRNA (PMID 29594315)
- [triethanolamine co-treated with Ionomycin co-treated with Tetradecanoylphorbol Acetate] results in decreased expression of IL2 mRNA (PMID 29594315)
- triethanolamine inhibits the reaction [KCNK18 protein results in increased transport of Potassium] (PMID 12754259)
